Matrix Metalloproteinase-9 Leads to Claudin-5 Degradation via the NFKB Pathway in BALB/c Mice with Eosinophilic Meningoencephalitis Caused by Angiostrongylus cantonensis
Matrix Metalloproteinase-9 Leads to Claudin-5 Degradation via the NF-κB Pathway in BALB/c Mice with Eosinophilic Meningoencephalitis Caused by Angiostrongylus cantonensis . Ping-Sung Chiu, et al. PLoS One. 2013;8(3):e53370. PMC3591436, F6

The activation of IκB-α and NF-κB could upregulate MMP-9 production in A. cantonensis-induced leukocytes. Blocking IκB-α and NF-κB signaling by MG132 could reduce MMP-9 production. Further, blocking MMP-9 activity by GM6001 could reduce claudin-5 degradation and blood-CSF barrier permeability during angiostrongyliasis meningoencephalitis. Therefore, we suggest that MMP-9 could cause claudin-5 degradation and promote leukocyte infiltration into CSF by the paracellular route during A. cantonensis infection in mouse choroid plexus.

Automatic matches of the figure's words to Homo sapiens gene names (unchecked): MMP9, NFKBIA, NFKB1
